ZntR regulon
Vibrio shilonii AK1, RegPrecise 3

Biological process: Zinc resistance
Effector: Zinc ion, (Zn2+)
Regulator family: MerR
Regulator locus tag: VSAK1_13488
Regulog: ZntR - Vibrionales
Regulator type: Transcription factor
Regulation mode: activator
Size: 1 genes in 1 operons
Method: comparative genomics reconstruction; positions are relative to the first gene's start codon

Regulated operons:
Operon zntA
  Site: ACCTTGGAGCTAGCTCCAAGGT at -59 (score 6.6)
  zntA (VSAK1_03780): Lead, cadmium, zinc and mercury transporting ATPase (EC 3.6.3.3) (EC 3.6.3.5)
